Glucagon-like peptide 1 receptor
Homo sapiens, CORUM

Disruption of the GLP1R dimerization had differential impact on signaling engaged by the GLP1R, with attenuation of cAMP formation and phosphorylation of ERK, but almost complete abrogation of the intracellular calcium mobilization response. Fine control of GLP1R signaling, and the ability to engage with its full range of signaling intermediates is linked to the ability of the receptor to form dimers (PMID: 23091034).

Synonyms: GLP1R homodimer; GLP-1R homodimer
Functions: gastric acid secretion; G protein-coupled receptor signaling pathway; membrane; calcium-mediated signaling; cAMP-mediated signaling; insulin secretion; insulin secretion involved in cellular response to glucose stimulus; glucose homeostasis; glucagon-like peptide 1 receptor activity; glucagon secretion; ERK1 and ERK2 cascade
Drugs: The GLP1 receptor agonists (exenatide, liraglutide, semaglutide, lixisenatide, dulaglutide, albiglutide) activate the GLP1 receptor (PMID: 34268675). Tirzepatide (LY3298176) is a 39-amino acid linear synthetic peptide that shares 19 amino acids with human GIP, conjugated to a C20 fatty diacid moiety via a linker connected to the lysine residue at position 20. Tirzepatide is a single molecule with agonist activity at both the GIP receptor (GIPR) and GLP1R (PMID:35054422).
Cell line: COS-1 cells
Purification: bioluminescence resonance energy transfer
Reference: PMID 28368447

Subunits (1):
- GLP1R (glucagon like peptide 1 receptor): Glucagon-like peptide 1 receptor; 2 copies
